MNXR171613: reaction in the MetaNetX namespace

Reaction: reduced [NADPH--hemoprotein reductase] (MNXM1090405) + quercetin (MNXM620) + O2 (MNXM735438) = oxidized [NADPH--hemoprotein reductase] (MNXM1090406) + myricetin (MNXM1936) + H2O (WATER)
Not balanced or not checked.
Compounds:
- reduced [NADPH--hemoprotein reductase] (MNXM1090405; rheaG:11964)
- quercetin (MNXM620; chebi:57694), C15H9O7, charge -1, SMILES O=C1C(O)=C(C2=CC(O)=C(O)C=C2)OC2=C1C(O)=CC([O-])=C2
- O2 (MNXM735438; chebi:15379), O2, charge 0, SMILES O=O
- oxidized [NADPH--hemoprotein reductase] (MNXM1090406; rheaG:11965)
- myricetin (MNXM1936; chebi:58395), C15H9O8, charge -1, SMILES O=C1C([O-])=C(C2=CC(O)=C(O)C(O)=C2)OC2=C1C(O)=CC(O)=C2
- H2O (WATER; mnx:WATER), H2O, charge 0, SMILES [H]O[H]

The same reaction in each source database:
- Rhea 61128: quercetin + reduced [NADPH--hemoprotein reductase] + O2 = myricetin + oxidized [NADPH--hemoprotein reductase] + H2O + H(+)
